4'-iodoflavone
Homo sapiens, Comparative Toxicogenomics Database, MeSH C099018

4'-iodoflavone results in increased expression of mRNA:
- CYP1A1 (PMID 8866830)

Interactions in context:
- 4'-iodoflavone inhibits the reaction [Tetrachlorodibenzodioxin results in increased expression of CYP1A1 mRNA] (PMID 8866830)
